Target: phosphodiesterase 3A
Class: enzyme
Family: Phosphodiesterases, 3',5'-cyclic nucleotide (PDEs)
Genes: human PDE3A; mouse Pde3a; rat Pde3a

Ligands:
- Endogenous: cyclic GMP (inhibitor, inhibition, selective; human)
- Approved drug: anagrelide (inhibitor, inhibition, selective; pIC50 7.1-7.3; human; PMID 1321910, 3027338, 1311763)
- Approved drug: cilostazol (inhibitor, inhibition; pIC50 6.7; human; PMID 10644042)
- Approved drug: enoximone (inhibitor, inhibition, selective; pIC50 5.4; human; PMID 3027339)
- Approved drug: ensifentrine (inhibitor, inhibition; pIC50 9.4; human; PMID 16682455)
- Approved drug: ibudilast (inhibitor, inhibition; pIC50 3.5; human; PMID 21530250)
- Approved drug: inamrinone (inhibitor, inhibition; pIC50 4.8; human; PMID 2536438)
- Approved drug: milrinone (inhibitor, inhibition, selective; pIC50 6.3-6.4; human; PMID 10644042, 14592490)
- Approved drug: papaverine (inhibitor, inhibition; pIC50 6.0; human; PMID 21705115)
- cilostamide (inhibitor, inhibition, selective; pIC50 7.5; human; PMID 10644042)
- compound I [WO2021143841] (inhibitor, inhibition; pIC50 10.5; human)